Pathway figure: Age-associated circadian rhythms in liver tissue
Paper: Progress in understanding how clock genes regulate aging and associated metabolic processes. Yanhong Su, et al. Front Physiol. 2025;16(NA). PMC12500579, F2
Possible Homo sapiens genes, matched automatically to the figure's text: EGR1, CIDEA, TG, BMAL1, CLOCK, PER2, PER1

Caption: Schematic illustration of age-associated circadian rhythms in liver tissue. The figure illustrates the gradual deterioration of the liver’s circadian rhythm function with aging, as follows: In a young liver, a robust Egr-1/Per1/BMAL1/Egr-1 feedback loop maintains normal lipid metabolism and clock gene expression; aged livers exhibit reduced Egr-1 expression, disrupted circadian gene oscillations, and impaired Egr-1/Cidea interactions, which lead to lipid droplet accumulation. During aging, the peak expression time (ZT) of the transcription factor Egr-1 shifts earlier with increasing age. This demonstrates how aging disrupts the coordination between metabolic and circadian pathways. Blue arrows indicate age-related decreases in gene expression amplitude, while red arrows indicate increased lipid droplet accumulation
